MNXR169154: reaction in the MetaNetX namespace

Reaction: N-acetylneuraminate + N-acetyl-alpha-neuraminyl-(2->3)-beta-D-galactosyl-(1->4)-beta-D-glucosyl-(1<->1)-N-(octadecanoyl)-sphing-4-enine = N-acetyl-alpha-neuraminyl-(2->8)-N-acetyl-alpha-neuraminyl-(2->3)-beta-D-galactosyl-(1->4)-beta-D-glucosyl-(1<->1)-N-(octadecanoyl)-sphing-4-enine + H2O
Mass and charge balanced.

The same reaction in each source database:
- Rhea 48168: N-acetyl-alpha-neuraminyl-(2->8)-N-acetyl-alpha-neuraminyl-(2->3)-beta-D-galactosyl-(1->4)-beta-D-glucosyl-(1<->1)-N-(octadecanoyl)-sphing-4-enine + H2O = N-acetyl-alpha-neuraminyl-(2->3)-beta-D-galactosyl-(1->4)-beta-D-glucosyl-(1<->1)-N-(octadecanoyl)-sphing-4-enine + N-acetylneuraminate
